EC 1.1.1.21: aldose reductase (BRENDA) (part 4 of 17)
Reaction: alditol + NAD(P)+ = aldose + NAD(P)H + H+
Inhibitors (-) in Homo sapiens: (E)-N-ethanethioyl-3-(3,4,5-trimethoxyphenyl)acrylamide [Rao 2012]; 1-((2E,4E)-5-(benzo[d][1,3]dioxol-5-yl)penta-2,4-dienoyl)-5,6-dihydropyridin-2(1H)-one [Rao 2012]; 1-((2E,4E,6E)-7-(3,4,5-trimethoxyphenyl)hepta-2,4,6-trienoyl)-5,6-dihydropyridin-2(1H)-one [Rao 2012]; 1-(2-chlorobenzoyl)-5,6-dihydropyridin-2(1H)-one [Rao 2012]; 1-(2-iodobenzoyl)-5,6-dihydropyridin-2(1H)-one [Rao 2012]; 1-(3-(1-benzyl-1H-indol-3-yl)-3-(3,4,5-trimethoxyphenyl)propanoyl)-4-(1-benzyl-1H-indol-3-yl)piperidin-2-one [Rao 2012]; 1-(3-(1-benzyl-1H-indol-3-yl)-3-(3,4,5-trimethoxyphenyl)propanoyl)-5,6-dihydropyridin-2(1H)-one [Rao 2012]; 1-(3-(1H-indol-3-yl)-3-(3,4,5-trimethoxyphenyl)propanoyl)-4-(1H-indol-3-yl)piperidin-2-one [Rao 2012]; 1-(3-(1H-indol-3-yl)-3-(3,4,5-trimethoxyphenyl)propanoyl)-5,6-dihydropyridin-2(1H)-one [Rao 2012]; 1-(3-(3,4,5-trimethoxyphenyl)-3-(1-methyl-1H-indol-3-yl)propanoyl)-4-(1-methyl-1H-indol-3-yl)piperidin-2-one [Rao 2012]; 1-(3-(3,4,5-trimethoxyphenyl)-3-(1-methyl-1H-indol-3-yl)propanoyl)-5,6-dihydropyridin-2(1H)-one [Rao 2012]; 1-(3-(3,4,5-trimethoxyphenyl)-3-(2-methyl-1H-indol-3-yl)propanoyl)-4-(2-methyl-1H-indol-3-yl)piperidin-2-one [Rao 2012]; 1-(3-(3,4,5-trimethoxyphenyl)-3-(2-phenyl-1H-indol-3-yl)propanoyl)-4-(2-phenyl-1H-indol-3-yl)piperidin-2-one [Rao 2012]; 1-(3-(3,4,5-trimethoxyphenyl)-3-(5-methoxy-1H-indol-3-yl)propanoyl)-4-(5-methoxy-1H-indol-3-yl)piperidin-2-one [Rao 2012]; 1-(3-(3,4,5-trimethoxyphenyl)-3-(5-nitro-1H-indol-3-yl)propanoyl)-4-(5-nitro-1H-indol-3-yl)piperidin-2-one [Rao 2012]; 1-(3-(3,4,5-trimethoxyphenyl)-3-(5-nitro-1H-indol-3-yl)propanoyl)-5,6-dihydropyridin-2(1H)-one [Rao 2012]; 1-(3-(5-bromo-1H-indol-3-yl)-3-(3,4,5-trimethoxyphenyl)propanoyl)-4-(5-bromo-1H-indol-3-yl)piperidin-2-one [Rao 2012]; 1-(3-(5-bromo-1H-indol-3-yl)-3-(3,4,5-trimethoxyphenyl)propanoyl)-5,6-dihydropyridin-2(1H)-one [Rao 2012]; 1-(3-(5-fluoro-1H-indol-3-yl)-3-(3,4,5-trimethoxyphenyl)propanoyl)-4-(5-fluoro-1H-indol-3-yl)piperidin-2-one [Rao 2012]; 1-(3-(5-fluoro-1H-indol-3-yl)-3-(3,4,5-trimethoxyphenyl)propanoyl)-5,6-dihydropyridin-2(1H)-one [Rao 2012]; 1-(3-(5-iodo-1H-indol-3-yl)-3-(3,4,5-trimethoxyphenyl)propanoyl)-4-(5-iodo-1H-indol-3-yl)piperidin-2-one [Rao 2012]; 1-(3-(5-iodo-1H-indol-3-yl)-3-(3,4,5-trimethoxyphenyl)propanoyl)-5,6-dihydropyridin-2(1H)-one [Rao 2012]; 1-(3-(5-methoxy-1H-indol-3-yl)-3-(3,4,5-trimethoxyphenyl)propanoyl)-5,6-dihydropyridin-2(1H)-one [Rao 2012]; 1-(4-fluorobenzoyl)-5,6-dihydropyridin-2(1H)-one [Rao 2012]
Inhibitors (-) in Homo sapiens: 1-(4-nitrobenzoyl)-5,6-dihydropyridin-2(1H)-one [Rao 2012]; 1-cinnamoyl-5,6-dihydropyridin-2(1H)-one [Rao 2012]; 1-[3-(2-phenyl-1H-indol-3-yl)-3-(3,4,5-trimethoxyphenyl)propanoyl]-5,6-dihydropyridin-2(1H)-one [Rao 2012]; 3-(3,4,5-trimethoxyphenyl)-3-(2-methyl-1H-indol-3-yl)propanoic acid [Rao 2012]; 5,6-dihydro-1-((E)-3-(3,4,5-trimethoxyphenyl)acryloyl)pyridin-2(1H)-one [Rao 2012]; imirestat [Rao 2012]; minalrestat [Rao 2012]; inhibitor molecular docking study with ALR2, overview [Rao 2012]; N-(2-phenylethyl)-N-{[4-(trifluoromethyl)phenyl]sulfonyl}glycine [Rao 2012]; piplartine [Rao 2012]; indomethacin [Zheng 2012b]; sulindac (exhibits both the highest inhibitory activity towards human aldose reductase among popular non-steroidal anti-inflammatory drugs and clear beneficial clinical effects on Type 2 diabetes, uncompetitive inhibition, enzyme binding structure, overview) [Zheng 2012b]; sulindac sulfide (enzyme binding structure, overview) [Zheng 2012b]; sulindac sulfone (enzyme binding structure, overview) [Zheng 2012b]; Tolmetin (enzyme binding structure, overview) [Zheng 2012b]; 1-butyl-2-[[(4-oxo-3,4-dihydroquinazolin-2-yl)methyl]sulfanyl]-1H-benzimidazole-5-sulfonamide (classical competitive mechanism. No significant influence on 11beta-HSD activities) [Schuster 2011]; 2-[(4-fluorobenzyl)[(2-fluorophenyl)sulfonyl]amino]-N-[2-(3-fluorophenyl)ethyl]acetamide [Schuster 2011]; methyl 3-methyl-2-([2-nitro-4-(trifluoromethyl)phenyl]amino)butanoate [Schuster 2011]; N-tert-butyl-2-(2-chloro-6-methoxy-4-([(3-methyl-5-sulfanyl-4H-1,2,4-triazol-4-yl)amino]methyl)phenoxy)acetamide [Schuster 2011]; partial nonclassical competitive inhibition is exerted by the aldose hemiacetal on the reduction of the free aldehyde, aldose reductase modulation by hemiacetals, negative cooperative behavior of AR acting on L-idose, mechanism of inhibition, kinetic modelling, nonclassical competitive model, detailed overview [Balestri 2015b]; 2-amino-4-oxo-3,4-dihydropteridine-6-carboxylic acid [Saito 2016]; 2-amino-4-oxo-3,4-dihydropteridine-7-carboxylic acid [Saito 2016]; 2-[(2-amino-4-oxo-3,4-dihydropteridine-7-carbonyl)amino]-4-phenylbutanoic acid [Saito 2016]; 4-[(2-amino-4-oxo-3,4-dihydropteridine-7-carbonyl)amino]butanoic acid [Saito 2016]; 5-[(2-amino-4-oxo-3,4-dihydropteridine-7-carbonyl)amino]pentanoic acid [Saito 2016]; 6-[(2-amino-4-oxo-3,4-dihydropteridine-7-carbonyl)amino]hexanoic acid [Saito 2016]; folic acid [Saito 2016]; analysis of pterin-7-carboxamides as aldose reductase inhibitors, evaluation of the inhibitory activity of the compounds [Saito 2016]
Inhibitors (-) in Homo sapiens: N-(2-amino-4-oxo-3,4-dihydropteridine-7-carbonyl)-beta-alanine [Saito 2016]; N-(2-amino-4-oxo-3,4-dihydropteridine-7-carbonyl)-L-alanine [Saito 2016]; N-(2-amino-4-oxo-3,4-dihydropteridine-7-carbonyl)-L-isoleucine [Saito 2016]; N-(2-amino-4-oxo-3,4-dihydropteridine-7-carbonyl)-L-leucine [Saito 2016]; N-(2-amino-4-oxo-3,4-dihydropteridine-7-carbonyl)-L-phenylalanine [Saito 2016]; N-(2-amino-4-oxo-3,4-dihydropteridine-7-carbonyl)-L-serine [Saito 2016]; N-(2-amino-4-oxo-3,4-dihydropteridine-7-carbonyl)-L-tyrosine [Saito 2016]; N-(2-amino-4-oxo-3,4-dihydropteridine-7-carbonyl)-L-valine [Saito 2016]; N-(2-amino-4-oxo-3,4-dihydropteridine-7-carbonyl)glycine [Saito 2016]; N-(2-amino-4-oxo-3,4-dihydropteridine-7-carbonyl)glycyl-L-phenylalanine (9% inhibition at 10.5 mM) [Saito 2016]; [(2-amino-4-oxo-3,4-dihydropteridine-7-carbonyl)amino](phenyl)acetic acid [Saito 2016]; fidarestat (an inhibitor highly selective for aldose reductase (AKR1B1, EC 1.1.1.21) versus aldehyde reductase (AKR1A1, EC 1.1.1.2). Inhibitor binding site and structure comparisons of enzymes AKR1B1 and AKR1B10, overview. Fidarestat is specific for aldose reductase AKR1B1 versus aldose reductae-like AKR1B10; an inhibitor highly selective for aldose reductase (AKR1B1, EC 1.1.1.21) versus aldehyde reductase (AKR1A1, EC 1.1.1.2). Inhibitor binding site and structure comparisons of enzymes AKR1B1 and AKR1B10, overview. Fidarestat is specific for aldose reductase AKR1B1 versus aldose reductae-like AKR1B10) [Ruiz 2013]; 8-methoxy-N-[(1S)-2-methyl-1-(5-phenyl-1H-imidazol-2-yl)propyl]-2H-1-benzopyran-3-carboxamide [Gopinath 2016]; 8-methoxy-N-[(5-phenyl-1H-imidazol-2-yl)methyl]-2H-1-benzopyran-3-carboxamide [Gopinath 2016]; 8-methoxy-N-[[5-(4-methoxyphenyl)-1H-imidazol-2-yl]methyl]-2H-1-benzopyran-3-carboxamide [Gopinath 2016]; design and synthesis of chiral 2H-chromene-N-imidazolo-imino acid conjugates as aldose reductase inhibitors, identification by NMR and mass spectrometry, in vitro inhibition screening, molecular docking study, overview [Gopinath 2016]; N-cyclopropyl-N-[cyclopropyl(5-phenyl-1H-imidazol-2-yl)methyl]-2H-1-benzopyran-3-carboxamide [Gopinath 2016]; N-cyclopropyl-N-[cyclopropyl(5-phenyl-1H-imidazol-2-yl)methyl]-8-methoxy-2H-1-benzopyran-3-carboxamide [Gopinath 2016]; N-cyclopropyl-N-[cyclopropyl[5-(pyridin-3-yl)-1H-imidazol-2-yl]methyl]-2H-1-benzopyran-3-carboxamide [Gopinath 2016]; N-cyclopropyl-N-[cyclopropyl[5-(pyridin-3-yl)-1H-imidazol-2-yl]methyl]-8-methoxy-2H-1-benzopyran-3-carboxamide [Gopinath 2016]
Inhibitors (-) in Homo sapiens: N-[(1S)-1-[5-(4-bromophenyl)-1H-imidazol-2-yl]-2-methylpropyl]-2H-1-benzopyran-3-carboxamide [Gopinath 2016]; N-[(1S)-1-[5-(4-bromophenyl)-1H-imidazol-2-yl]-2-methylpropyl]-8-methoxy-2H-1-benzopyran-3-carboxamide [Gopinath 2016]; N-[(1S)-2-methyl-1-(5-phenyl-1H-imidazol-2-yl)propyl]-2H-1-benzopyran-3-carboxamide [Gopinath 2016]; N-[(5-phenyl-1H-imidazol-2-yl)methyl]-2H-1-benzopyran-3-carboxamide [Gopinath 2016]; N-[[5-(4-bromophenyl)-1H-imidazol-2-yl]methyl]-2H-1-benzopyran-3-carboxamide [Gopinath 2016]; N-[[5-(4-bromophenyl)-1H-imidazol-2-yl]methyl]-8-methoxy-2H-1-benzopyran-3-carboxamide [Gopinath 2016]; N-[[5-(4-chlorophenyl)-1H-imidazol-2-yl](cyclopropyl)methyl]-N-cyclopropyl-2H-1-benzopyran-3-carboxamide [Gopinath 2016]; N-[[5-(4-chlorophenyl)-1H-imidazol-2-yl](cyclopropyl)methyl]-N-cyclopropyl-8-methoxy-2H-1-benzopyran-3-carboxamide [Gopinath 2016]; N-[[5-(4-chlorophenyl)-1H-imidazol-2-yl]methyl]-2H-1-benzopyran-3-carboxamide [Gopinath 2016]; N-[[5-(4-chlorophenyl)-1H-imidazol-2-yl]methyl]-8-methoxy-2H-1-benzopyran-3-carboxamide [Gopinath 2016]; N-[[5-(4-fluorophenyl)-1H-imidazol-2-yl]methyl]-2H-1-benzopyran-3-carboxamide [Gopinath 2016]; N-[[5-(4-fluorophenyl)-1H-imidazol-2-yl]methyl]-8-methoxy-2H-1-benzopyran-3-carboxamide [Gopinath 2016]; N-[[5-(4-methoxyphenyl)-1H-imidazol-2-yl]methyl]-2H-1-benzopyran-3-carboxamide [Gopinath 2016]; fidarestat (significantly inhibits the enzyme activity as well as the enzyme expression) [Yadav 2013]; 1-O-Galloyl-beta-D-glucose (i.e. beta-glucogallin or BGG, a major component of the Emblica officinalis medicinal plant, and a stable, potent, and specific inhibitor of aldose reductase, noncompetitive inhibition through binding the active site of AKR1B1, occupying both the anionic and the specificity pockets) [Li 2014]; no inhibition by the triazole 1-(beta-D-glucopyranosyl)-4-(3,4,5-trihydroxyphenyl)-1,2,3-triazole, the amide N-phenylacetyl beta-D-glucopyranosylamine, and the glycosides of beta-glucogallin, 2-(3,4,5-trihydroxyphenyl)ethyl beta-D-glucopyranoside, [1-(3,4,5-trihydroxybenzyl)-1,2,3-triazole-4-yl]methyl beta-D-glucopyranoside, and 3-(3,4,5-trihydroxyphenyl)propyl beta-D-glucopyranoside, synthesis and evaluation, overview [Li 2014]; N-galloyl beta-D-glucopyranosylamine [Li 2014]; (1H-indol-1-yl)acetic acid [Stefek 2015]; (2,3-dihydrocyclopenta[b]indol-4(1H)-yl)acetic acid [Stefek 2015]; (3-sulfanyl-5H-[1,2,4]triazino[5,6-b]indol-5-yl)acetic acid [Stefek 2015]; (3-[[(2-fluorophenyl)methyl]sulfanyl]-5H-[1,2,4]triazino[5,6-b]indol-5-yl)acetic acid [Stefek 2015]
Inhibitors (-) in Homo sapiens: (3-[[2-oxo-2-(2,4,6-trimethylanilino)ethyl]sulfanyl]-5H-[1,2,4]triazino[5,6-b]indol-5-yl)acetic acid [Stefek 2015]; (4-oxo-3,4-dihydro-5H-pyridazino[4,5-b]indol-5-yl)acetic acid [Stefek 2015]; (6H-indolo[2,3-b]quinoxalin-6-yl)acetic acid [Stefek 2015]; (7H-indolo[2',3':5,6][1,2,4]triazino[2,3-a]benzimidazol-7-yl)acetic acid (uncompetitive) [Stefek 2015]; (8-methyl-3-[[2-oxo-2-(propylamino)ethyl]sulfanyl]-5H-[1,2,4]triazino[5,6-b]indol-5-yl)acetic acid [Stefek 2015]; 2,5-dihydro-3H-[1,2,4]triazino[5,6-b]indole-3-thione [Stefek 2015]; 3-(1H-indol-1-yl)propanoic acid [Stefek 2015]; 3-[3-[(diethylamino)methyl]-1H-indol-1-yl]propanoic acid [Stefek 2015]; indole-1-acetic acid [Stefek 2015]; lidorestat (binding mode, overview) [Stefek 2015]; identification of aldose reductase inhibitors based on carboxymethylated mercaptotriazinoindole scaffold, structure-activity relationships, overview [Stefek 2015]; [(5H-[1,2,4]triazino[5,6-b]indol-3-yl)sulfanyl]acetic acid [Stefek 2015]; [3-(2,2-dimethylpropanoyl)-1H-indol-1-yl]acetic acid [Stefek 2015]; [3-[(diethylamino)methyl]-1H-indol-1-yl]acetic acid [Stefek 2015]; [3-[(dimethylamino)methyl]-2-methyl-1H-indol-1-yl]acetic acid [Stefek 2015]; [3-[(morpholin-4-yl)methyl]-1H-indol-1-yl]acetic acid [Stefek 2015]; [3-[(propan-2-yl)sulfanyl]-5H-[1,2,4]triazino[5,6-b]indol-5-yl]acetic acid [Stefek 2015]; [3-[(pyrrolidin-1-yl)methyl]-1H-indol-1-yl]acetic acid [Stefek 2015]; (2-carbamoyl-5-fluorophenoxy)acetic acid (the carboxamide nitrogen can undergo a further H-bond to the additionally recruited water molecule W2 that in turn mediates H-bonded contacts involving the additional water molecule W3 to the amide bonds next to Leu300. Using water molecules W2 and W3 as mediating partners, the compound forms additional polar contacts to the protein) [Rechlin 2017]; (3-sulfanyl[1,2,5]triazepino[4,3-b]indol-6(3H)-yl)acetic acid [Rechlin 2017]; 3-[2-(carboxymethoxy)-4-fluorobenzamido]benzoic acid (the ligand directs its acid group toward the surrounding solvent and accommodates the hydrophobic cleft adjacent to the sealed specificity pocket) [Rechlin 2017]; [(3-[[(3-nitrophenyl)methyl]carbamoyl][1,1'-biphenyl]-4-yl)oxy]acetic acid [Rechlin 2017]; [2-(ethynylcarbamoyl)-5-fluorophenoxy]acetic acid (the ligand exhibits a terminal pi-electron rich substituent at the amide function, which fills the cleft between Leu300 and Trp219 next to the sealed specificity pocket) [Rechlin 2017]; [2-[(1,3-benzothiazol-2-yl)carbamoyl]-5-fluorophenoxy]acetic acid (an H-bond is formed between the backbone Leu300NH group and the nitrogen atom of the benzothiazolyl moiety) [Rechlin 2017]
Inhibitors (-) in Homo sapiens: [5-fluoro-2-(phenylcarbamoyl)phenoxy]acetic acid (ligand is among the weakest of the known ALR2 binders that open the specificity pocket) [Rechlin 2017]; [5-fluoro-2-[(3-nitrophenyl)carbamoyl]phenoxy]acetic acid (the ligand opens the specificity pocket with its terminal benzyl moiety and places the meta attached nitro group deeply in the transient pocket) [Rechlin 2017]; [5-fluoro-2-[(4,5,7-trifluoro-1,3-benzothiazol-2-yl)carbamoyl]phenoxy]acetic acid [Rechlin 2017]; 3,4-dihydroxyphenylacetic acid able to prevent the formation of the tubulin/aldose reductase complex and the activation of aldose reductase by tubulin [Rivelli 2018]; 3-hydroxy-4-methoxymandelic acid able to prevent the formation of the tubulin/aldose reductase complex and the activation of aldose reductase by tubulin [Rivelli 2018]; 3-nitro-L-tyrosine able to prevent the formation of the tubulin/aldose reductase complex and the activation of aldose reductase by tubulin [Rivelli 2018]; 4-hydroxy-3-methoxymandelic acid able to prevent the formation of the tubulin/aldose reductase complex and the activation of aldose reductase by tubulin [Rivelli 2018]; 4-hydroxy-3-methoxyphenylacetic acid able to prevent the formation of the tubulin/aldose reductase complex and the activation of aldose reductase by tubulin [Rivelli 2018]; 4-hydroxy-3-methoxyphenyllactic acid able to prevent the formation of the tubulin/aldose reductase complex and the activation of aldose reductase by tubulin [Rivelli 2018]; L-tyrosine able to prevent the formation of the tubulin/aldose reductase complex and the activation of aldose reductase by tubulin [Rivelli 2018]; vanillic acid able to prevent the formation of the tubulin/aldose reductase complex and the activation of aldose reductase by tubulin [Rivelli 2018]; 1'-(4-fluorobenzene-1-sulfonyl)spiro[fluorene-9,4'-imidazolidine]-2',5'-dione (no selectivity for ALR2 over ALR1) [Salem 2018]; 1'-(5-chlorothiophene-2-sulfonyl)spiro[fluorene-9,4'-imidazolidine]-2',5'-dione (3.4fold selectivity for ALR2 over ALR1) [Salem 2018]; 1-(4-fluorophenyl)-1,3-diazaspiro[4.5]decane-2,4-dione (2.1fold selectivity for ALR2 over ALR1) [Salem 2018]; 1-(4-methoxyphenyl)-1,3-diazaspiro[4.5]decane-2,4-dione (8.5fold selectivity for ALR2 over ALR1) [Salem 2018]; 1-(4-methylphenyl)-1,3-diazaspiro[4.5]decane-2,4-dione (1.5fold selectivity for ALR2 over ALR1) [Salem 2018]; 1-(5-chlorothiophen-2-yl)-1,3-diazaspiro[4.5]decane-2,4-dione (1.9fold selectivity for ALR2 over ALR1) [Salem 2018]
Inhibitors (-) in Homo sapiens: 3'-(4-fluorobenzene-1-sulfonyl)spiro[fluorene-9,4'-imidazolidine]-2',5'-dione (10fold selectivity for ALR2 over ALR1) [Salem 2018]; 3'-(5-chlorothiophene-2-sulfonyl)spiro[fluorene-9,4'-imidazolidine]-2',5'-dione (1.1fold selectivity for ALR2 over ALR1) [Salem 2018]; 3-(4-fluorophenyl)-1,3-diazaspiro[4.5]decane-2,4-dione (2.3fold selectivity for ALR2 over ALR1) [Salem 2018]; 3-(4-methoxyphenyl)-1,3-diazaspiro[4.5]decane-2,4-dione (1.2fold selectivity for ALR2 over ALR1) [Salem 2018]; 3-(4-methylphenyl)-1,3-diazaspiro[4.5]decane-2,4-dione (11fold selectivity for ALR2 over ALR1) [Salem 2018]; 3-(5-chlorothiophen-2-yl)-1,3-diazaspiro[4.5]decane-2,4-dione (127fold selectivity for ALR2 over ALR1, 79% reduction in blood glucose level) [Salem 2018]; synthesis of spiroimidazolidine-2,4-dione derivatives which preserve the minimum requirements of the proposed pharmacophoric models to enhance both activities. All compounds (except 1-(4-methoxyphenyl)-1,3-diazaspiro[4.5]decane-2,4-dione) reduce the blood glucose level and all inhibit aldose reductase activity [Salem 2018]; (2-oxo-2,3-dihydro-4H-1,4-benzoxazin-4-yl)acetic acid (7fold selectivity for ALR2 over ALR1) [Chen 2020]; (2-oxo-8-phenyl-2,3-dihydro-4H-1,4-benzoxazin-4-yl)acetic acid [Chen 2020]; (2-oxo-8-[(E)-2-[4-(trifluoromethyl)phenyl]ethenyl]-2,3-dihydro-4H-1,4-benzoxazin-4-yl)acetic acid (24fold selectivity for ALR2 over ALR1) [Chen 2020]; epalrestat (26.7fold selectivity for ALR2 over ALR1) [Chen 2020]; use of dihydrobenzoxazinone derivatives as aldose reductase inhibitors. Most of the derivatives with styryl side chains exhibit good inhibitory activities and most of the compounds reveal powerful antioxidant activity [Chen 2020]; [2-oxo-8-[(E)-2-phenylethenyl]-2,3-dihydro-4H-1,4-benzoxazin-4-yl]acetic acid (9fold selectivity for ALR2 over ALR1) [Chen 2020]; [8-(4-formylphenyl)-2-oxo-2,3-dihydro-4H-1,4-benzoxazin-4-yl]acetic acid [Chen 2020]; [8-(4-methoxyphenyl)-2-oxo-2,3-dihydro-4H-1,4-benzoxazin-4-yl]acetic acid [Chen 2020]; [8-[(E)-2-(4-fluorophenyl)ethenyl]-2-oxo-2,3-dihydro-4H-1,4-benzoxazin-4-yl]acetic acid (25.7fold selectivity for ALR2 over ALR1) [Chen 2020]; [8-[(E)-2-(4-hydroxy-3-methoxyphenyl)ethenyl]-2-oxo-2,3-dihydro-4H-1,4-benzoxazin-4-yl]acetic acid (24fold selectivity for ALR2 over ALR1) [Chen 2020]; [8-[(E)-2-(4-hydroxyphenyl)ethenyl]-2-oxo-2,3-dihydro-4H-1,4-benzoxazin-4-yl]acetic acid (60fold selectivity for ALR2 over ALR1) [Chen 2020]; [8-[(E)-2-(4-methoxyphenyl)ethenyl]-2-oxo-2,3-dihydro-4H-1,4-benzoxazin-4-yl]acetic acid [Chen 2020]
Inhibitors (-) in Homo sapiens: [8-[(E)-2-(4-methylphenyl)ethenyl]-2-oxo-2,3-dihydro-4H-1,4-benzoxazin-4-yl]acetic acid [Chen 2020]; [8-[(E)-2-(4-nitrophenyl)ethenyl]-2-oxo-2,3-dihydro-4H-1,4-benzoxazin-4-yl]acetic acid [Chen 2020]; [8-[(E)-2-(4-tert-butylphenyl)ethenyl]-2-oxo-2,3-dihydro-4H-1,4-benzoxazin-4-yl]acetic acid (4fold selectivity for ALR2 over ALR1) [Chen 2020]; [8-[(E)-2-([1,1'-biphenyl]-4-yl)ethenyl]-2-oxo-2,3-dihydro-4H-1,4-benzoxazin-4-yl]acetic acid [Chen 2020]; phenolic hydroxyl groups are important both in C3 side chain and the core structure of quinoxalinone cores for constructing potent ALR2 inhibitors with antioxidant activity [Hao 2017]; [3-(2,4-dihydroxyphenyl)-7-methoxy-2-oxoquinoxalin-1(2H)-yl]acetic acid [Hao 2017]; [3-(2,5-dihydroxyphenyl)-7-methoxy-2-oxoquinoxalin-1(2H)-yl]acetic acid [Hao 2017]; [3-[(E)-2-(3,4-dihydroxyphenyl)ethenyl]-6-methoxy-2-oxoquinoxalin-1(2H)-yl]acetic acid [Hao 2017]; [3-[(E)-2-(3,4-dihydroxyphenyl)ethenyl]-7-methoxy-2-oxoquinoxalin-1(2H)-yl]acetic acid (most potent activity) [Hao 2017]; [3-[(E)-2-(4-hydroxy-3-methoxyphenyl)ethenyl]-6-methoxy-2-oxoquinoxalin-1(2H)-yl]acetic acid [Hao 2017]; [3-[(E)-2-(4-hydroxy-3-methoxyphenyl)ethenyl]-7-methoxy-2-oxoquinoxalin-1(2H)-yl]acetic acid [Hao 2017]; [3-[(E)-2-(4-hydroxyphenyl)ethenyl]-6-methoxy-2-oxoquinoxalin-1(2H)-yl]acetic acid [Hao 2017]; [3-[(E)-2-(4-hydroxyphenyl)ethenyl]-7-methoxy-2-oxoquinoxalin-1(2H)-yl]acetic acid (most active inhibitor evaluated) [Hao 2017]; [3-[2-(4-hydroxy-3-methoxyphenyl)ethyl]-6-methoxy-2-oxoquinoxalin-1(2H)-yl]acetic acid [Hao 2017]; [3-[2-(4-hydroxy-3-methoxyphenyl)ethyl]-7-methoxy-2-oxoquinoxalin-1(2H)-yl]acetic acid [Hao 2017]; [3-[2-(4-hydroxyphenyl)ethyl]-7-methoxy-2-oxoquinoxalin-1(2H)-yl]acetic acid [Hao 2017]; [6-methoxy-2-oxo-3-(2,4,6-trihydroxyphenyl)quinoxalin-1(2H)-yl]acetic acid [Hao 2017]; [7-methoxy-2-oxo-3-(2,4,6-trihydroxyphenyl)quinoxalin-1(2H)-yl]acetic acid [Hao 2017]; [7-methoxy-2-oxo-3-[(E)-2-phenylethenyl]quinoxalin-1(2H)-yl]acetic acid [Hao 2017]; contruction of two explicit models to correlate the binding energies with the inhibitory activities. Flavonoids tend to bind aldose reductase in E and EC states, while sulfonyl-pyridazinones prefer ES and ECS states. Van der Waals and electrostatic interactions always have positive contributions for stabilizing flavonoids and sulfonyl-pyridazinones. The conserved feature for the aldose reductase binding pocket and the aldose reductase inhibitors is the aromatic stacking and hydrogen bonding [Cui 2017]
Inhibitors (-) in Homo sapiens: 2,2,2-trifluoro-1-[1-(1-hydroxy-1H-pyrazol-4-yl)-4-[4-(methylsulfanyl)benzoyl]-1H-pyrrol-2-yl]ethan-1-one (mixed-type inhibition) [Papastavrou 2017]; 2,2,2-trifluoro-1-[4-(4-fluorobenzoyl)-1-(1-hydroxy-1H-pyrazol-4-yl)-1H-pyrrol-2-yl]ethan-1-one (mixed-type inhibition) [Papastavrou 2017]; (3-methyl-1-oxo-5-phenylpyrimido[4,5-c]quinolin-2(1H)-yl)acetic acid (14fold selectivity for isoform AKR1B1 over AKR1B10) [Crespo 2018]; synthesis of a series of 1-oxo-pyrimido[4,5-c]quinoline-2-acetic acid derivatives as inhibitors. The 2-amino compounds are unable to inhibit AKR1B1 while the 2-acetic acid derivatives are not cytotoxic against fibrosarcoma HT-1080 cells [Crespo 2018]; [5-(4-bromophenyl)-3-methyl-1-oxopyrimido[4,5-c]quinolin-2(1H)-yl]acetic acid [Crespo 2018]; [5-(4-chlorophenyl)-1-oxo-3-propylpyrimido[4,5-c]quinolin-2(1H)-yl]acetic acid (18fold selectivity for isoform AKR1B1 over AKR1B10) [Crespo 2018]; [5-(4-chlorophenyl)-3-ethyl-1-oxopyrimido[4,5-c]quinolin-2(1H)-yl]acetic acid (39fold selectivity for isoform AKR1B1 over AKR1B10) [Crespo 2018]; [5-(4-chlorophenyl)-3-ethyl-9-fluoro-1-oxopyrimido[4,5-c]quinolin-2(1H)-yl]acetic acid (9fold selectivity for isoform AKR1B1 over AKR1B10) [Crespo 2018]; [5-(4-chlorophenyl)-3-methyl-1-oxopyrimido[4,5-c]quinolin-2(1H)-yl]acetic acid (37fold selectivity for isoform AKR1B1 over AKR1B10) [Crespo 2018]; [5-(4-chlorophenyl)-9-fluoro-3-methyl-1-oxopyrimido[4,5-c]quinolin-2(1H)-yl]acetic acid (3fold selectivity for isoform AKR1B1 over AKR1B10) [Crespo 2018]; [9-fluoro-5-(4-methoxyphenyl)-3-methyl-1-oxopyrimido[4,5-c]quinolin-2(1H)-yl]acetic acid (9fold selectivity for isoform AKR1B1 over AKR1B10) [Crespo 2018]; naringenin (uncompetitive. The interaction is enthalpy driven and the microenvironment of aromatic residues is also altered. Naringenin inhibits fructosamine content by approximately 31.6% at 0.01 mM, and more than 93% inhibition of fluorescent advanced glycation end-products is achieved. Naringenin forms hydrogen bonds (Asn160 and Ile260), and two Pi-Pi interactions with Trp20 and one with His110) [Khan 2020]; 2-oxo-3-(3,4,5-trihydroxyphenoxy)-1,8-naphthyridine-1(2H)-carboxylic acid (21.7fold selectivity for AKR1B1 over AKR1A1) [Hao 2019]; 2-oxo-3-(3,4,5-trimethoxyphenoxy)-1,8-naphthyridine-1(2H)-carboxylic acid (20.8fold selectivity for AKR1B1 over AKR1A1) [Hao 2019]; 2-oxo-3-phenoxy-1,8-naphthyridine-1(2H)-carboxylic acid (27fold selectivity for AKR1B1 over AKR1A1) [Hao 2019]; 3-(3,4-dihydroxyphenoxy)-2-oxo-1,8-naphthyridine-1(2H)-carboxylic acid (16.9fold selectivity for AKR1B1 over AKR1A1) [Hao 2019]
Inhibitors (-) in Homo sapiens: 3-(3,4-dimethoxyphenoxy)-2-oxo-1,8-naphthyridine-1(2H)-carboxylic acid (17.6fold selectivity for AKR1B1 over AKR1A1) [Hao 2019]; 3-(3,5-dihydroxy-4-methoxyphenoxy)-2-oxo-1,8-naphthyridine-1(2H)-carboxylic acid (25.8fold selectivity for AKR1B1 over AKR1A1) [Hao 2019]; 3-(3,5-dihydroxyphenoxy)-2-oxo-1,8-naphthyridine-1(2H)-carboxylic acid (20.8fold selectivity for AKR1B1 over AKR1A1) [Hao 2019]; 3-(3,5-dimethoxyphenoxy)-2-oxo-1,8-naphthyridine-1(2H)-carboxylic acid (21.5fold selectivity for AKR1B1 over AKR1A1) [Hao 2019]; 3-(3-hydroxy-4,5-dimethoxyphenoxy)-2-oxo-1,8-naphthyridine-1(2H)-carboxylic acid (31.6fold selectivity for AKR1B1 over AKR1A1) [Hao 2019]; 3-(3-hydroxy-4-methoxyphenoxy)-2-oxo-1,8-naphthyridine-1(2H)-carboxylic acid (19.3fold selectivity for AKR1B1 over AKR1A1) [Hao 2019]; 3-(3-hydroxy-5-methoxyphenoxy)-2-oxo-1,8-naphthyridine-1(2H)-carboxylic acid (15.1fold selectivity for AKR1B1 over AKR1A1) [Hao 2019]; 3-(4-hydroxyphenoxy)-2-oxo-1,8-naphthyridine-1(2H)-carboxylic acid (15.9fold selectivity for AKR1B1 over AKR1A1) [Hao 2019]; 3-(4-methoxyphenoxy)-2-oxo-1,8-naphthyridine-1(2H)-carboxylic acid (20fold selectivity for AKR1B1 over AKR1A1) [Hao 2019]; 6-bromo-3-(3,5-dihydroxyphenoxy)-2-oxo-1,8-naphthyridine-1(2H)-carboxylic acid (19.8fold selectivity for AKR1B1 over AKR1A1) [Hao 2019]; 6-chloro-3-(3,5-dihydroxyphenoxy)-2-oxo-1,8-naphthyridine-1(2H)-carboxylic acid (18.4fold selectivity for AKR1B1 over AKR1A1) [Hao 2019]; epalrestat (55.7fold selectivity for isoform AKR1B1 over AKR1A1) [Hao 2019]; synthesis of 2-phenoxypyrido[3,2-b]pyrazin-3(4H)-one derivatives.The combination of phenolic 3,5-dihydroxyl in the C2-phenoxy group and C7-halogen (Cl or Br) in the core structure largely increases the AKR1B1 inhibitory activity, and the 3,5-dihydroxyl substituent contributes greatly to the activity enhancement of antioxidation when comparing all the phenolic hydroxyl derivatives [Hao 2019]; ((3aR,4R,6S,6aR)-6-((Z)-(((4-hydroperoxybenzyl)oxy)imino)methyl)-4-hydroxy-2,2-dimethyltetrahydrofuro[3,4-d][1,3]dioxol-4-yl)methyl 3-chlorobenzoate (83% inhibition at 0.1 mM, oxyimino derivative, obtained by reaction of a 1,5-dicarbonyl substrate with O-(arylmethyl)hydroxylamine. Inhibitor reduces both cell death and the apoptotic process when tested in an in vitro model of diabetic retinopathy) [D'Andrea 2020]
Ki in Homo sapiens: inhibition kinetics, pH dependence of inhibition, overview [Balendiran 2005]; 0.000043 mM for zopolrestat (pH 6.2, 25°C, recombinant enzyme) [Balendiran 2005]; 0.00045 mM for sorbinil (pH 6.2, 25°C, recombinant enzyme) [Balendiran 2005]; 0.00056 mM for fenofibrat (pH 6.2, 25°C, recombinant enzyme) [Balendiran 2005]; 0.00088 mM for ciprofibrate (pH 6.2, 25°C, recombinant enzyme) [Balendiran 2005]; 0.0011-0.0026 mM for bezafibrate (pH 6.2, 25°C, recombinant enzyme) [Balendiran 2005]; 0.0012-0.0037 mM for gemfibrozil (pH 6.2, 25°C, recombinant enzyme) [Balendiran 2005]; 0.00124 mM for Clofibric acid (pH 6.2, 25°C, recombinant enzyme) [Balendiran 2005]; inhibition kinetics and thermodynamic studies of inhibitors binding to the enzyme, overview [Brownlee 2006]; 0.00292 mM for 6-[[(di(4-methoxy-3-methylphenyl)methylidene)amino]oxy]hexanoic acid (pH 6.8, 37°C) [Rakowitz 2007]; 0.00297 mM for 6-[[(di(2,4-dimethoxyphenyl)methylidene)amino]oxy]hexanoic acid (pH 6.8, 37°C) [Rakowitz 2007]; 0.00299 mM for 6-[[(di(3,5-dimethoxyphenyl)methylidene)amino]oxy]hexanoic acid (pH 6.8, 37°C) [Rakowitz 2007]; 0.00004 mM for (5-chloro-2-[(4-cyanobenzyl)carbamoyl]phenoxy)acetic acid (mutant T113A/C303D, pH 7.0, 22°C) [Webb 2008]; 0.00006 mM for (5-chloro-2-[(4-cyanobenzyl)carbamoyl]phenoxy)acetic acid (mutant T113A/C303NpH 7.0, 22°C) [Webb 2008]; 0.00011 mM for (5-chloro-2-[(4-cyanobenzyl)carbamoyl]phenoxy)acetic acid (mutant T113A, pH 7.0, 22°C) [Webb 2008]; 0.00029 mM for (5-chloro-2-[(4-cyanobenzyl)carbamoyl]phenoxy)acetic acid (mutant S302R/C303D, pH 7.0, 22°C) [Webb 2008]; 0.00029 mM for (5-chloro-2-[(4-cyanobenzyl)carbamoyl]phenoxy)acetic acid (mutant T113V, pH 7.0, 22°C) [Webb 2008]; 0.00051 mM for (5-chloro-2-[(4-cyanobenzyl)carbamoyl]phenoxy)acetic acid (mutant C303D, pH 7.0, 22°C) [Webb 2008]; 0.00062 mM for (5-chloro-2-[(4-cyanobenzyl)carbamoyl]phenoxy)acetic acid (mutant F115Y, pH 7.0, 22°C) [Webb 2008]; 0.0008 mM for (5-chloro-2-[(4-cyanobenzyl)carbamoyl]phenoxy)acetic acid (mutant C303N, pH 7.0, 22°C) [Webb 2008]; 0.002 mM for (5-chloro-2-[(4-cyanobenzyl)carbamoyl]phenoxy)acetic acid (mutant C80N, pH 7.0, 22°C) [Webb 2008]; 0.002 mM for (5-chloro-2-[(4-cyanobenzyl)carbamoyl]phenoxy)acetic acid (wild-type, pH 7.0, 22°C) [Webb 2008]; 0.0039 mM for (5-chloro-2-[(4-cyanobenzyl)carbamoyl]phenoxy)acetic acid (mutant T113Y, pH 7.0, 22°C) [Webb 2008]; 0.004 mM for (5-chloro-2-[(4-cyanobenzyl)carbamoyl]phenoxy)acetic acid (mutant T113Y/S302R/C303D, pH 7.0, 22°C) [Webb 2008]
Ki in Homo sapiens: 0.0046 mM for (5-chloro-2-[(4-cyanobenzyl)carbamoyl]phenoxy)acetic acid (mutant C80A, pH 7.0, 22°C) [Webb 2008]; 0.0078 mM for (5-chloro-2-[(4-cyanobenzyl)carbamoyl]phenoxy)acetic acid (mutant C80N/T113Y/S302R/C303D, pH 7.0, 22°C) [Webb 2008]; 0.00056 mM for davallialactone (pH 6.2, 37°C) [Lee 2008a]; 0.00128 mM for hypholomine B (pH 6.2, 37°C) [Lee 2008a]; 0.00137 mM for ellagic acid (pH 6.2, 37°C) [Lee 2008a]; 0.0003 mM for sulindac sulfide (pH 6.2, temperature not specified in the publication, ALR2) [Zheng 2012b]; 0.000434 mM for sulindac sulfone (pH 6.2, temperature not specified in the publication, ALR2) [Zheng 2012b]; 0.000458 mM for sulindac (pH 6.2, temperature not specified in the publication, ALR2) [Zheng 2012b]; inhibition kinetics [Stefek 2015]; 0.000073 mM for [5-(4-chlorophenyl)-3-ethyl-1-oxopyrimido[4,5-c]quinolin-2(1H)-yl]acetic acid (pH 7.5, 25°C) [Crespo 2018]; 0.00013 mM for [5-(4-chlorophenyl)-1-oxo-3-propylpyrimido[4,5-c]quinolin-2(1H)-yl]acetic acid (pH 7.5, 25°C) [Crespo 2018]; 0.00013 mM for [5-(4-chlorophenyl)-3-methyl-1-oxopyrimido[4,5-c]quinolin-2(1H)-yl]acetic acid (pH 7.5, 25°C) [Crespo 2018]; 0.00015 mM for [5-(4-bromophenyl)-3-methyl-1-oxopyrimido[4,5-c]quinolin-2(1H)-yl]acetic acid (pH 7.5, 25°C) [Crespo 2018]; 0.00024 mM for [5-(4-chlorophenyl)-9-fluoro-3-methyl-1-oxopyrimido[4,5-c]quinolin-2(1H)-yl]acetic acid (pH 7.5, 25°C) [Crespo 2018]; 0.00024 mM for [9-fluoro-5-(4-methoxyphenyl)-3-methyl-1-oxopyrimido[4,5-c]quinolin-2(1H)-yl]acetic acid (pH 7.5, 25°C) [Crespo 2018]; 0.00044 mM for (3-methyl-1-oxo-5-phenylpyrimido[4,5-c]quinolin-2(1H)-yl)acetic acid (pH 7.5, 25°C) [Crespo 2018]; 0.0005 mM for [5-(4-chlorophenyl)-3-ethyl-9-fluoro-1-oxopyrimido[4,5-c]quinolin-2(1H)-yl]acetic acid (pH 7.5, 25°C) [Crespo 2018]

References:
[Balendiran 2005] Balendiran, G.K.; Rajkumar, B. Fibrates inhibit aldose reductase activity in the forward and reverse reactions (2005), Biochem. Pharmacol., 70, 1653-1663.
[Brownlee 2006] Brownlee, J.M.; Carlson, E.; Milne, A.C.; Pape, E.; Harrison, D.H. Structural and thermodynamic studies of simple aldose reductase-inhibitor complexes (2006), Bioorg. Chem., 34, 424-444.
[Rakowitz 2007] Rakowitz, D.; Piccolruaz, G.; Pirker, C.; Matuszczak, B. Novel aldose reductase inhibitors derived from 6-[[(diphenylmethylene)amino]oxy]hexanoic acid (2007), Arch. Pharm., 340, 202-208.
[Webb 2008] Webb, L.J.; Boxer, S.G. Electrostatic fields near the active site of human aldose reductase: 1. New inhibitors and vibrational stark effect measurements (2008), Biochemistry, 47, 1588-1598.
[Lee 2008a] Lee, Y.S.; Kang, Y.H.; Jung, J.Y.; Kang, I.J.; Han, S.N.; Chung, J.S.; Shin, H.K.; Lim, S.S. Inhibitory constituents of aldose reductase in the fruiting body of Phellinus linteus (2008), Biol. Pharm. Bull., 31, 765-768.
[Rao 2012] Rao, V.R.; Muthenna, P.; Shankaraiah, G.; Akileshwari, C.; Babu, K.H.; Suresh, G.; Babu, K.S.; Chandra Kumar, R.S.; Prasad, K.R.; Yadav, P.A.; Petrash, J.M.; Reddy, G.B.; Rao, J.M. Synthesis and biological evaluation of new piplartine analogues as potent aldose reductase inhibitors (ARIs) (2012), Eur. J. Med. Chem., 57, 344-361.
[Zheng 2012b] Zheng, X.; Zhang, L.; Zhai, J.; Chen, Y.; Luo, H.; Hu, X. The molecular basis for inhibition of sulindac and its metabolites towards human aldose reductase (2012), FEBS Lett., 586, 55-59.
[Schuster 2011] Schuster, D.; Kowalik, D.; Kirchmair, J.; Laggner, C.; Markt, P.; Aebischer-Gumy, C.; Stroehle, F.; Moeller, G.; Wolber, G.; Wilckens, T.; Langer, T.; Odermatt, A.; Adamski, J. Identification of chemically diverse, novel inhibitors of 17beta-hydroxysteroid dehydrogenase type 3 and 5 by pharmacophore-based virtual screening (2011), J. Steroid Biochem. Mol. Biol., 125, 148-161.
[Balestri 2015b] Balestri, F.; Cappiello, M.; Moschini, R.; Rotondo, R.; Abate, M.; Del-Corso, A.; Mura, U. Modulation of aldose reductase activity by aldose hemiacetals (2015), Biochim. Biophys. Acta, 1850, 2329-2339.
[Saito 2016] Saito, R.; Suzuki, S.; Sasaki, K. Pterin-7-carboxamides as a new class of aldose reductase inhibitors (2016), Bioorg. Med. Chem. Lett., 26, 4870-4874.
[Ruiz 2013] Ruiz, F.X.; Cousido-Siah, A.; Mitschler, A.; Farres, J.; Pares, X.; Podjarny, A. X-ray structure of the V301L aldo-keto reductase 1B10 complexed with NADP+ and the potent aldose reductase inhibitor fidarestat: implications for inhibitor binding and selectivity (2013), Chem. Biol. Interact., 202, 178-185.
[Gopinath 2016] Gopinath, G.; Sankeshi, V.; Perugu, S.; Alaparthi, M.D.; Bandaru, S.; Pasala, V.K.; Chittineni, P.R.; Krupadanam, G.L.; Sagurthi, S.R. Design and synthesis of chiral 2H-chromene-N-imidazolo-amino acid conjugates as aldose reductase inhibitors (2016), Eur. J. Med. Chem., 124, 750-762.
[Yadav 2013] Yadav, U.C.; Ramana, K.V.; Srivastava, S.K. Aldose reductase regulates acrolein-induced cytotoxicity in human small airway epithelial cells (2013), Free Radic. Biol. Med., 65, 15-25.
[Li 2014] Li, L.; Chang, K.C.; Zhou, Y.; Shieh, B.; Ponder, J.; Abraham, A.D.; Ali, H.; Snow, A.; Petrash, J.M.; LaBarbera, D.V. Design of an amide N-glycoside derivative of beta-glucogallin: a stable, potent, and specific inhibitor of aldose reductase (2014), J. Med. Chem., 57, 71-77.
[Stefek 2015] Stefek, M.; Soltesova Prnova, M.; Majekova, M.; Rechlin, C.; Heine, A.; Klebe, G. Identification of novel aldose reductase inhibitors based on carboxymethylated mercaptotriazinoindole scaffold (2015), J. Med. Chem., 58, 2649-2657.
[Rechlin 2017] Rechlin, C.; Scheer, F.; Terwesten, F.; Wulsdorf, T.; Pol, E.; Fridh, V.; Toth, P.; Diederich, W.E.; Heine, A.; Klebe, G. Price for opening the transient specificity pocket in human aldose reductase upon ligand binding structural, thermodynamic, kinetic, and computational analysis (2017), ACS Chem. Biol., 12, 1397-1415 .
[Rivelli 2018] Rivelli, J.F.; Ochoa, A.L.; Santander, V.S.; Nigra, A.; Previtali, G.; Casale, C.H. Regulation of aldose reductase activity by tubulin and phenolic acid derivates (2018), Arch. Biochem. Biophys., 654, 19-26 .
[Salem 2018] Salem, M.G.; Abdel Aziz, Y.M.; Elewa, M.; Elshihawy, H.A.; Said, M.M. Molecular modelling and synthesis of spiroimidazolidine-2,4-diones with dual activities as hypoglycemic agents and selective inhibitors of aldose reductase (2018), Bioorg. Chem., 79, 131-144 .
[Chen 2020] Chen, H.; Zhang, X.; Zhang, X.; Fan, Z.; Liu, W.; Lei, Y.; Zhu, C.; Ma, B. Dihydrobenzoxazinone derivatives as aldose reductase inhibitors with antioxidant activity (2020), Bioorg. Med. Chem., 28, 115699 .
[Hao 2017] Hao, X.; Han, Z.; Li, Y.; Li, C.; Wang, X.; Zhang, X.; Yang, Q.; Ma, B.; Zhu, C. Synthesis and structure-activity relationship studies of phenolic hydroxyl derivatives based on quinoxalinone as aldose reductase inhibitors with antioxidant activity (2017), Bioorg. Med. Chem. Lett., 27, 887-892 .
[Cui 2017] Cui, F.; Liu, L.; Tang, H.; Yang, K.; Li, Y. Construction of explicit models to correlate the structure and the inhibitory activity of aldose reductase Flavonoids and sulfonyl-pyridazinones as inhibitors (2017), Chem. Biol. Drug Des., 89, 482-491 .
[Papastavrou 2017] Papastavrou, N.; Chatzopoulou, M.; Ballekova, J.; Cappiello, M.; Moschini, R.; Balestri, F.; Patsilinakos, A.; Ragno, R.; Stefek, M.; Nicolaou, I. Enhancing activity and selectivity in a series of pyrrol-1-yl-1-hydroxypyrazole-based aldose reductase inhibitors The case of trifluoroacetylation (2017), Eur. J. Med. Chem., 130, 328-335 .
[Crespo 2018] Crespo, I.; Gimenez-Dejoz, J.; Porte, S.; Cousido-Siah, A.; Mitschler, A.; Podjarny, A.; Pratsinis, H.; Kletsas, D.; Pares, X.; Ruiz, F.X.; Metwally, K.; Farres, J. Design, synthesis, structure-activity relationships and X-ray structural studies of novel 1-oxopyrimido[4,5-c]quinoline-2-acetic acid derivatives as selective and potent inhibitors of human aldose reductase (2018), Eur. J. Med. Chem., 152, 160-174 .
[Khan 2020] Khan, M.S.; Qais, F.A.; Rehman, M.T.; Ismail, M.H.; Alokail, M.S.; Altwaijry, N.; Alafaleq, N.O.; AlAjmi, M.F.; Salem, N.; Alqhatani, R. Mechanistic inhibition of non-enzymatic glycation and aldose reductase activity by naringenin Binding, enzyme kinetics and molecular docking analysis (2020), Int. J. Biol. Macromol., 159, 87-97 .
[Hao 2019] Hao, X.; Qi, G.; Ma, H.; Zhu, C.; Han, Z. Novel 2-phenoxypyrido[3,2-b]pyrazin-3(4H)-one derivatives as potent and selective aldose reductase inhibitors with antioxidant activity (2019), J. Enzyme Inhib. Med. Chem., 34, 1368-1372 .
[D'Andrea 2020] D'Andrea, F.; Sartini, S.; Piano, I.; Franceschi, M.; Quattrini, L.; Guazzelli, L.; Ciccone, L.; Orlandini, E.; Gargini, C.; La Motta, C.; Nencetti, S. Oxy-imino saccharidic derivatives as a new structural class of aldose reductase inhibitors endowed with anti-oxidant activity (2020), J. Enzyme Inhib. Med. Chem., 35, 1194-1205 .